cellobiose:(acceptor) 1-oxidoreductase
KEGG reaction R01443

Equation
Cellobiose + Acceptor <=> Cellobiono-1,5-lactone + Reduced acceptor

Compounds
- Acceptor (C00028)
- Reduced acceptor (C00030)
- Cellobiose (C00185, C12H22O11)
- Cellobiono-1,5-lactone (C01093, C12H20O11)

Substrate-product pairs
- Cellobiose / Cellobiono-1,5-lactone (RC00066)

Enzymes
- 1.1.3.26 Transferred to (EC 1.1.99.18)

Comment
- Same as: R06246

Cross-references
- RHEA: 23487
